oxyfluorofen
Rattus norvegicus, Comparative Toxicogenomics Database, MeSH C016027

Oxyfluorofen results in decreased activity of protein:
- Ar (PMID 39495161)

Oxyfluorofen results in increased secretion of protein:
- Tshb (PMID 39495161)

Interactions in context:
- oxyfluorofen inhibits the reaction [11-ketotestosterone analog results in increased activity of AR protein] (PMID 39495161)
- oxyfluorofen inhibits the reaction [SLC5A5 protein results in increased uptake of Iodides] (PMID 32065294)

Effects on cell and tissue processes:
- [oxyfluorofen results in increased negative regulation of thyroid hormone generation] which results in decreased abundance of Thyroxine, in Serum (PMID 39495161)
- [oxyfluorofen results in increased negative regulation of thyroid hormone generation] which results in decreased abundance of Triiodothyronine, in Serum (PMID 39495161)
- oxyfluorofen inhibits the reaction [[SLC5A5 protein results in increased positive regulation of iodide transport] which results in increased uptake of Iodides], in Thyroid Gland, Thyroid Epithelial Cells, Cell Line (PMID 32065294)
- oxyfluorofen inhibits the reaction [Testosterone Propionate results in increased prostate gland development], in Prostate (PMID 39495161)
- oxyfluorofen results in decreased prostate gland development, in Prostate (PMID 39495161)
- oxyfluorofen inhibits the reaction [Testosterone Propionate results in increased seminal vesicle development], in Seminal Vesicles (PMID 39495161)
- oxyfluorofen results in decreased seminal vesicle development, in Seminal Vesicles (PMID 39495161)
- [oxyfluorofen affects thyroid-stimulating hormone secretion] which results in increased secretion of TSHB protein, in Serum (PMID 39495161)
